Target: ITGAM
Organism: Homo sapiens
Identifier: P11215
Protein name: Integrin alpha-M

Regulation collected from pathway and interaction resources:
1. C3 (Complement C3) activates ITGAM [CellTalkDB, Fantom5, HINT, HPRD, KEGG, Ramilowski2015, STRING, connectomeDB2020, iTALK; PMID 26293614, 24065820, 11073102, 4062888, 111]
2. SPI1 (Transcription factor PU.1) activates ITGAM [HINT, KEGG, SPIKE; PMID 19747912, 21402070, 15676205, 8095266]
3. ICAM1 (Intercellular adhesion molecule 1) acts on ITGAM [CellTalkDB, Fantom5, HPRD, Ramilowski2015, STRING, Wang, connectomeDB2020, iTALK; PMID 11073102, 9488691, 95]
4. ICAM4 (Intercellular adhesion molecule 4) activates ITGAM [CellTalkDB, Fantom5, HPMR, HPRD, Ramilowski2015, STRING, Wang, connectomeDB2020, iTALK; PMID 10846180, 15355350, 11]
5. HP (Haptoglobin) acts on ITGAM [CellTalkDB, Cellinker, Fantom5, HPRD, Ramilowski2015, connectomeDB2020, iTALK; PMID 11967116, 8786317]
6. JAM3 (Junctional adhesion molecule C) acts on ITGAM [Cellinker, HPRD, Wang; PMID 16118203, 12208882]
7. MMP9 (Matrix metalloproteinase-9) acts on ITGAM [CellTalkDB, Fantom5, LMPID, STRING, iTALK; PMID 32196115, 12824186]
8. APOB (Apolipoprotein B-100) acts on ITGAM [CellTalkDB, Fantom5, STRING, iTALK; PMID 32196115]
9. CCN1 (CCN family member 1) activates ITGAM [CellTalkDB, Cellinker, Fantom5, HPMR, Ramilowski2015, STRING, Wang, connectomeDB2020, iTALK; PMID 12036876]
10. CCN2 (CCN family member 2) activates ITGAM [CellTalkDB, Cellinker, Fantom5, HPMR, Ramilowski2015, STRING, Wang, connectomeDB2020, iTALK; PMID 12736251]
11. CD40LG (CD40 ligand) acts on ITGAM [CellTalkDB, Fantom5, STRING, iTALK; PMID 32196115]
12. CFH (Complement factor H) acts on ITGAM [CellTalkDB, Cellinker, Fantom5, HPRD, Ramilowski2015, connectomeDB2020, iTALK; PMID 9558116]
13. CSK (Tyrosine-protein kinase CSK) activates ITGAM [Adhesome; PMID 10592173]
14. DDIT3 (DNA damage-inducible transcript 3 protein) activates ITGAM [SPIKE; PMID 19359519]
15. DDIT3 (DDIT3 upstream open reading frame protein) activates ITGAM [SPIKE; PMID 19359519]
16. F10 (Coagulation factor X) acts on ITGAM [CellTalkDB, Fantom5, STRING, iTALK; PMID 32196115]
17. FGA (Fibrinogen alpha chain) acts on ITGAM [CellTalkDB, Fantom5, KEGG, Ramilowski2015, STRING, connectomeDB2020, iTALK; PMID 16601240]
18. FGB (Fibrinogen beta chain) acts on ITGAM [CellTalkDB, Fantom5, Ramilowski2015, connectomeDB2020, iTALK, talklr; PMID 16601240]
19. GP1BB (Platelet glycoprotein Ib beta chain) acts on ITGAM [Cellinker; PMID 19286885]
20. GP5 (Platelet glycoprotein V) acts on ITGAM [Cellinker; PMID 19286885]
21. GP9 (Platelet glycoprotein IX) acts on ITGAM [Cellinker; PMID 19286885]
22. ICAM2 (Intercellular adhesion molecule 2) acts on ITGAM [CellTalkDB, Fantom5, HPRD, Ramilowski2015, Wang, connectomeDB2020, iTALK; PMID 10352278]
23. IRAK1 (Interleukin-1 receptor-associated kinase 1) acts on ITGAM [HPRD, InnateDB, PhosphoPoint; PMID 11701612]
24. KNG1 (Kininogen-1) acts on ITGAM [CellTalkDB, Fantom5, STRING, iTALK; PMID 32196115]
25. LPA (Apolipoprotein(a)) acts on ITGAM [CellTalkDB, Fantom5, STRING, iTALK; PMID 16403785]
26. PLAT (Tissue-type plasminogen activator) acts on ITGAM [CellTalkDB, Fantom5, STRING, iTALK; PMID 22677557]
27. PLAU (Urokinase-type plasminogen activator) acts on ITGAM [CellTalkDB, Fantom5, STRING, iTALK; PMID 21969013]
28. PLG (Plasminogen) acts on ITGAM [CellTalkDB, Fantom5, STRING, iTALK; PMID 32196115]
29. PROC (Vitamin K-dependent protein C) acts on ITGAM [CellTalkDB, Fantom5, STRING, iTALK; PMID 28408624]
30. SELPLG (P-selectin glycoprotein ligand 1) acts on ITGAM [CellTalkDB, Fantom5, STRING, iTALK; PMID 32196115]
31. SPON2 (Spondin-2) acts on ITGAM [CellTalkDB, Fantom5, STRING, connectomeDB2020, iTALK; PMID 30869196]
32. Signalling regulators without a cited paper, each activates ITGAM: A1CF, ASIP, ASPA, ATG5, NCOA1, ROPN1L, SRC [KEGG]; CRP, CXCL8, FPR1, IL2, IL2RA, MST1, MST1R, RAP1A, RAP1B, RASSF5, TLR4, UCP2 [Wang]
33. Signalling regulators without a cited paper, each inhibits ITGAM: CBL, ZNF148 [Wang]
34. SPI1 (Transcription factor PU.1) induces transcription of ITGAM [ARACNe-GTEx, DoRothEA-A, ExTRI, GEREDB, KEGG, KEGG-MEDICUS, PAZAR, RegNetwork, SIGNOR, TFactS, TRED, TRRUST, DoRothEA confidence A; PMID 12393465, 15163413, 19502584, 19747912, 25005557, 8095266, 8955212, 9295016]
35. HIF1A (Hypoxia-inducible factor 1-alpha) induces transcription of ITGAM [ExTRI, NTNU.Curated; PMID 15902299]
36. IRF4 (Interferon regulatory factor 4) induces transcription of ITGAM [ExTRI, NTNU.Curated; PMID 24362890]
37. ZNF148 (Zinc finger protein 148) represses transcription of ITGAM [ExTRI, GEREDB, PAZAR, TFactS; PMID 12393719]
38. Binding partners, no direction known: CLEC4M [HPRD, SPIKE; PMID 16246332]; ITGB2 [Adhesome, HINT, HPMR, HPRD, InnateDB, Wang; PMID 18083624, 18209068, 18644795, 20639876, 2454931, 35738398, 35977491, 12736251]; PLAUR [Adhesome, HPRD, Wang; PMID 10744708]; PTN [HINT, IntAct; PMID 28939773]; THY1 [Adhesome, HPRD, Wang; PMID 15004192]

Intercellular roles and location: adhesion, cell adhesion, cell surface, extracellular, intracellular, matrix adhesion, plasma membrane, plasma membrane transmembrane, receptor, transmembrane